# choline sulfatase (betC, PA0031)

Organism: Pseudomonas aeruginosa PAO1
Location: Cytoplasmic
General function: response to stimulus, metabolic process
Specific function: catalytic activity, sulfuric ester hydrolase activity